Organism: Haemophilus influenzae (strain ATCC 51907 / DSM 11121 / KW20 / Rd)

Sub-pathway: L-histidine from 5-phospho-alpha-D-ribose 1-diphosphate
Step 1 of 9: ATP phosphoribosyltransferase, gene hisG (HI_0468), UniProt P43853, EC 2.4.2.17
  1-(5-phospho-beta-D-ribosyl)-ATP + diphosphate = 5-phospho-alpha-D-ribose 1-diphosphate + ATP [RHEA:18473]
  Cofactors: Mg(2+)
  Regulation: Feedback inhibited by histidine.
  Location: Cytoplasm
  Function: Catalyzes the condensation of ATP and 5-phosphoribose 1-diphosphate to form N'-(5'-phosphoribosyl)-ATP (PR-ATP). Has a crucial role in the pathway because the rate of histidine biosynthesis seems to be controlled primarily by regulation of HisG enzymatic activity (By similarity).
Step 2 of 9: Histidine biosynthesis bifunctional protein HisIE, gene hisI (HI_0475), UniProt P44434, EC 3.5.4.19, 3.6.1.31
  1-(5-phospho-beta-D-ribosyl)-ATP + H2O = 1-(5-phospho-beta-D-ribosyl)-5'-AMP + diphosphate + H(+) [RHEA:22828]
  1-(5-phospho-beta-D-ribosyl)-5'-AMP + H2O = 1-(5-phospho-beta-D-ribosyl)-5-[(5-phospho-beta-D-ribosylamino)methylideneamino]imidazole-4-carboxamide [RHEA:20049]
  Location: Cytoplasm
Step 3 of 9: Histidine biosynthesis bifunctional protein HisIE, gene hisI (HI_0475), UniProt P44434, EC 3.5.4.19, 3.6.1.31
  1-(5-phospho-beta-D-ribosyl)-ATP + H2O = 1-(5-phospho-beta-D-ribosyl)-5'-AMP + diphosphate + H(+) [RHEA:22828]
  1-(5-phospho-beta-D-ribosyl)-5'-AMP + H2O = 1-(5-phospho-beta-D-ribosyl)-5-[(5-phospho-beta-D-ribosylamino)methylideneamino]imidazole-4-carboxamide [RHEA:20049]
  Location: Cytoplasm
Step 4 of 9: 1-(5-phosphoribosyl)-5-[(5-phosphoribosylamino)methylideneamino] imidazole-4-carboxamide isomerase, gene hisA (HI_0473), UniProt P44435, EC 5.3.1.16
  1-(5-phospho-beta-D-ribosyl)-5-[(5-phospho-beta-D-ribosylamino)methylideneamino]imidazole-4-carboxamide = 5-[(5-phospho-1-deoxy-D-ribulos-1-ylimino)methylamino]-1-(5-phospho-beta-D-ribosyl)imidazole-4-carboxamide [RHEA:15469]
  Location: Cytoplasm
Step 5 of 9: Imidazole glycerol phosphate synthase subunit HisF, gene hisF (HI_0474), UniProt P44436, EC 4.3.2.10
  5-[(5-phospho-1-deoxy-D-ribulos-1-ylimino)methylamino]-1-(5-phospho-beta-D-ribosyl)imidazole-4-carboxamide + L-glutamine = D-erythro-1-(imidazol-4-yl)glycerol 3-phosphate + 5-amino-1-(5-phospho-beta-D-ribosyl)imidazole-4-carboxamide + L-glutamate + H(+) [RHEA:24793]
  Location: Cytoplasm
  Function: IGPS catalyzes the conversion of PRFAR and glutamine to IGP, AICAR and glutamate. The HisF subunit catalyzes the cyclization activity that produces IGP and AICAR from PRFAR using the ammonia provided by the HisH subunit (By similarity).
Step 5 of 9: Imidazole glycerol phosphate synthase subunit HisH, gene hisH (HI_0472), UniProt P44340, EC 4.3.2.10, 3.5.1.2
  5-[(5-phospho-1-deoxy-D-ribulos-1-ylimino)methylamino]-1-(5-phospho-beta-D-ribosyl)imidazole-4-carboxamide + L-glutamine = D-erythro-1-(imidazol-4-yl)glycerol 3-phosphate + 5-amino-1-(5-phospho-beta-D-ribosyl)imidazole-4-carboxamide + L-glutamate + H(+) [RHEA:24793]
  L-glutamine + H2O = L-glutamate + NH4(+) [RHEA:15889]
  Location: Cytoplasm
Step 6 of 9: Histidine biosynthesis bifunctional protein HisB, gene hisB (HI_0471), UniProt P44327, EC 3.1.3.15, 4.2.1.19
  D-erythro-1-(imidazol-4-yl)glycerol 3-phosphate = 3-(imidazol-4-yl)-2-oxopropyl phosphate + H2O [RHEA:11040]
  L-histidinol phosphate + H2O = L-histidinol + phosphate [RHEA:14465]
  Cofactors: Mg(2+), Zn(2+)
  Location: Cytoplasm
  Evidence for the pathway: by sequence model
Step 7 of 9: Histidinol-phosphate aminotransferase 1, gene hisC1 (HI_0470), UniProt P44423, EC 2.6.1.9
  L-histidinol phosphate + 2-oxoglutarate = 3-(imidazol-4-yl)-2-oxopropyl phosphate + L-glutamate [RHEA:23744]
  Cofactors: pyridoxal 5'-phosphate
Step 7 of 9: Histidinol-phosphate aminotransferase 2, gene hisC2 (HI_1166), UniProt Q57004, EC 2.6.1.9
  L-histidinol phosphate + 2-oxoglutarate = 3-(imidazol-4-yl)-2-oxopropyl phosphate + L-glutamate [RHEA:23744]
  Cofactors: pyridoxal 5'-phosphate
Step 8 of 9: Histidine biosynthesis bifunctional protein HisB, gene hisB (HI_0471), UniProt P44327, EC 3.1.3.15, 4.2.1.19
  D-erythro-1-(imidazol-4-yl)glycerol 3-phosphate = 3-(imidazol-4-yl)-2-oxopropyl phosphate + H2O [RHEA:11040]
  L-histidinol phosphate + H2O = L-histidinol + phosphate [RHEA:14465]
  Cofactors: Mg(2+), Zn(2+)
  Location: Cytoplasm
  Evidence for the pathway: by sequence model
Step 9 of 9: Histidinol dehydrogenase, gene hisD (HI_0469), UniProt P44001, EC 1.1.1.23
  L-histidinol + 2 NAD(+) + H2O = L-histidine + 2 NADH + 3 H(+) [RHEA:20641]
  Cofactors: Zn(2+)

Pathway: L-histidine biosynthesis (amino-acid biosynthesis) in Haemophilus influenzae (strain ATCC 51907 / DSM 11121 / KW20 / Rd).
